Biosynthetic pathway of anthocyanins and proanthocyanins in grape
Exogenous 24-Epibrassinolide Interacts with Light to Regulate Anthocyanin and Proanthocyanidin Biosynthesis in Cabernet Sauvignon (Vitis vinifera L.). Yali Zhou, et al. Molecules. 2018 Jan;23(1):93. PMC6017727, F1

Biosynthetic pathway of anthocyanins and proanthocyanins in grape. Notes: Transcription regulators: VvMYBPA1, VvMYBPA2, VvMYBA1, VvMYBA2, VvMYB5a, VvMYB5b. PAL: phenylalanine ammonia-lyase, CHI: chalcone isomerase, DFR: dihydroflavonol 4-reductase, LAR: leucoanthocyanin reductase, ANR anthocyanin reductase, UFGT UDP-glucose: flavonoid 3-O-glucosyltransferase, LDOX: leucoanthocyandin dioxygenase.

Text mining of the figure suggests these Homo sapiens genes: PTPRF, LYST
